Medium branched chain fatty acids improve the profile of tricarboxylic acid cycle intermediates in mitochondrial fatty acid Beta-oxidation deficient cells: A comparative study
Medium branched chain fatty acids improve the profile of tricarboxylic acid cycle intermediates in mitochondrial fatty acid β-oxidation deficient cells: A comparative study. Anuradha Karunanidhi, et al. J Inherit Metab Dis. ;45(3):541-556. PMC9090965, F1

Proposed metabolic pathway of triheptanoin (triheptanoylglycerol). Ultimately two acetyl-CoAs and one succinyl-CoA are expected to be the anaplerotic contribution of the drug to the TCA cycle. Acetyl-CoA enters the TCA cycle to form citrate but has other functions including ketone body formation and used in protein acetylation for modulating enzyme activity (MEA), and lipid synthesis. Succinyl-CoA is a TCA cycle intermediate and other crucial functions including protein succinylation for MEA (box inset lists examples of enzymes modulated by succinylation/Sirtuin 5 desuccinylation), generating one GTP per cycle, and porphyrin synthesis
